MNXR121998: chlorophyll(ide) b reductase

Reaction: 7(1)-hydroxychlorophyll a (MNXM1107680) + NAD(P) (MNXM137) = NAD(P)H (MNXM162231) + chlorophyll b (MNXM736591)
Not balanced or not checked.
Compounds:
- 7(1)-hydroxychlorophyll a (MNXM1107680; chebi:83377), C55H71MgN4O6, charge -1, SMILES C=CC1=C(C)C2=CC3=[N+]4C(=C5C6=C(C(=O)[C-]5C(=O)OC)C(C)=C5C=C7C(CC)=C(CO)C8=[N+]7[Mg-2]4(N2C1=C8)N56)[C@@H](CCC(=O)OC/C=C(\C)CCC[C@H](C)CCC[C@H](C)CCCC(C)C)[C@@H]3C
- NAD(P) (MNXM137; metacycM:NAD-P-OR-NOP), C21H25N7O14P2*, charge -1, SMILES [*]O[C@@H]1[C@H](O)[C@@H](COP(=O)([O-])OP(=O)([O-])OC[C@H]2O[C@@H]([N+]3=CC=CC(C(N)=O)=C3)[C@H](O)[C@@H]2O)O[C@H]1N1C=NC2=C(N)N=CN=C21
- NAD(P)H (MNXM162231; metacycM:NADH-P-OR-NOP), C21H26N7O14P2*, charge -2, SMILES [*]O[C@@H]1[C@H](O)[C@@H](COP(=O)([O-])OP(=O)([O-])OC[C@H]2O[C@@H](N3C=CCC(C(N)=O)=C3)[C@H](O)[C@@H]2O)O[C@H]1N1C=NC2=C1N=CN=C2N
- chlorophyll b (MNXM736591; metacycM:CHLOROPHYLL-B), C55H70MgN4O6, charge 0, SMILES C=CC1=C2C=C3C(C=O)=C(CC)C4=N3~[Mg]35N2C(=C1C)C=C1[C@@H](C)[C@H](CCC(=O)OC/C=C(\C)CCC[C@H](C)CCC[C@H](C)CCCC(C)C)C(=N1~3)C1=C2C(=C(C)C(=C4)N25)C(=O)[C@@H]1C(=O)OC
EC numbers: 1.1.1.294 (chlorophyll(ide) b reductase)

The same reaction in each source database:
- MetaCyc RXN-7678: 71-hydroxychlorophyll a + NAD(P)+ <= chlorophyll b + NAD(P)H
